CNGB3: pathway-derived functional interactions
Reactome functional interaction network. Organism: Homo sapiens.

CNGB3 is acted on by [activation] GNAT2, PDE6C, PDE6H.
CNGB3 is functionally linked, without direction, to [same complex] CNGA3.